Organism: Mus musculus

Receptors in cell-cell communication lists:
1. Esr1 (Estrogen receptor): listed by NicheNet v1; predicted
2. Esr2 (Estrogen receptor beta): listed by NicheNet v1; predicted
3. Fgfr2 (Fibroblast growth factor receptor 2): listed by NicheNet v1; predicted
4. Muc5ac: listed by LIANA mouse consensus
5. Rarg (Retinoic acid receptor gamma): listed by NicheNet v1; predicted
6. Siglecf (Sialic acid-binding Ig-like lectin 5): listed by NicheNet v1; predicted

Ligand: Tff1
Protein name: Trefoil factor 1